LCP2 (lymphocyte cytosolic protein 2 (SH2 domain containing leukocyte protein of 76kDa))
Signalling relations curated in SPIKE. Organism: Homo sapiens.

- Upstream: FYN activates (+) LCP2 by phosphorylation [Denny 2000, PMID 10648627]
- Upstream: LCK activates (+) LCP2 by phosphorylation [Denny 2000, PMID 10648627]
- Upstream: ZAP70 activates (+) LCP2 by phosphorylation [Bubeck Wardenburg 1996, PMID 8702662]
- Upstream: PTPN6 inhibits (-) LCP2 by dephosphorylation [Mizuno 2005, PMID 15668918]
- Interacts with: CBL [PMID 9716598]; PTPN6 (IP) [PMID 16189514]; VAV3 [PMID 15708849]; WAS (IP) [PMID 16189514]; LCK [PMID 10556826]; VAV2 [PMID 11262396]; VAV1 (IP) [PMID 9047237, 16189514]; PLCG2 (IP) [PMID 16189514]; PLCG1 [PMID 9341187]; CD22 [PMID 15668918]; YWHAZ [PMID 17353368]; STAM [PMID 17235283]; FYB1 [PMID 9115214, 9207119]; ITK [PMID 10556826, 10636929]; LAT (IP) [PMID 10811803, 16189514]; NCK1 (IP) [PMID 9846482, 15668918, 16189514]; GRB2 [PMID 17235283]; SHB [PMID 12084069]; SHC1 (IP) [PMID 9716598, 16189514]; SYK (IP) [PMID 16189514]; STAM2 [PMID 17235283]; HCK (Y2H) [PMID 17145710]; FCGR1A [PMID 9716598]; GRAP2 (IP) [PMID 16189514]